Organism: Homo sapiens
Assembly: Heterotrimer

Components:
- POLRMT (DNA-directed RNA polymerase, mitochondrial, UniProt O00411), 1 copy
- TFAM (Transcription factor A, mitochondrial, UniProt Q00059), 1 copy
- TFB2M (Dimethyladenosine transferase 2, mitochondrial, UniProt Q9H5Q4), 1 copy

EC: 2.7.7.6
Rhea reactions: RHEA:21248
Reactome: R-HSA-163307
PDB structures: 6ERP, 6ERQ
Evidence: physical interaction evidence used in manual assertion (ECO:0000353); intact:EBI-27123844
References: PMID 29149603

Complex: Mitochondrial transcription initiation complex
Complex Portal accession: CPX-7241
Also called: Mitochondrial promoter complex

Responsible for the basal transcription of the human mitochondrial genome, producing mitochondrial rRNA, tRNA and mRNA, and the RNA primer required for replication of the mitochondrial genome

Properties: TFAM binds to mitochondrial DNA, protecting a region 14-35 bp upstream of the light-strand promoter transcription start site, and assists in assembly of the initiation complex by attracting POLRMT-TFB2M, tethering the N-terminal region of mitochondrial RNA polymerase (mtRNAP) to recruit the polymerase to the promoter The primary role of TFB2M is to melt the promoter, inducing structural changes in mtRNAP to enable promoter opening and trapping of the DNA non-template strand.

Gene Ontology: mitochondrial promoter sequence-specific DNA binding (GO:0001018); transcription initiation from mitochondrial promoter (GO:0006391); DNA binding, bending (GO:0008301); mitochondrial matrix (GO:0005759)